Activation of the coagulation cascade and endogenous anticoagulants
Targeting coagulation activation in severe COVID-19 pneumonia: lessons from bacterial pneumonia and sepsis. Ricardo J. José, et al. Eur Respir Rev. 2020 Sep 30;29(157):200240. PMC7537941, F2

Activation of the coagulation cascade and endogenous anticoagulants. Pathogens in the lungs are recognised by pattern recognition receptors that initiate a pro-inflammatory response and expression of tissue factor (TF) allowing factor VIIa to come in to contact with TF. TF-VIIa activates factor X that binds to TF-VIIa to form a ternary complex that converts prothrombin to thromobin (factor IIa). Factor Va binds to the ternary complex to form the prothrombinase complex and to platelets and factor Xa to form the major prothrombinase complex that generates the large amounts of thrombin necessary for fibrin clot formation. Thrombin also increases expression of thrombomodulin on endothelial cells and activates proteinase-activated receptor-1 (PAR1), the major thrombin receptor. Activation of PAR1 by thrombin leads to downstream signalling that is pro-inflammatory and leads to disruption of the alveolar barrier (brown). Activation of PAR1 by activated protein C (APC) leads to signalling that has barrier-protective and anti-inflammatory effects (blue). TFPI: tissue factor pathway inhibitor; IL: interleukin; TNF: tumor necrosis factor; MCP: monocyte chemoattractant protein; PAI: plasminogen activator inhibitors; tPA: tissue-type plasminogen activator; uPA: urokinase-type plasminogen activator; EPCR: endothelial protein C receptor; FDP: fibrin degradation products.

Text mining of the figure suggests these Homo sapiens genes: TFPI, TNF, TF, PLG, APC
